Crotoxin complex, aCA3-bCA1-CBc variant
Organism: Crotalus durissus terrificus
Complex Portal accession: CPX-7303
Assembly: Heterotetramer

Class I, beta-neurotoxin, composed of an acidic, non-toxic and non-enzymatic subunit (CA), and a basic, weakly toxic, phospholipase A2 protein (CB). The neurotoxin causes paralysis by both pre- and postsynaptic blocking of acetylcholine signalling. The CA subunit increases the lethal potency of the uncomplexed CB subunit by enabling the toxin to reach the specific protein crotoxin receptor at the neuromuscular junction.

Properties: Class I complex variants, composed of CBb, CBc, CBd with any of the CA isoforms, contain very stable complexes (half-life 10-20 min, Kd = 4.5 nM) of high toxicity and low PLA2 activity. The noncovalent complex is stabilized by numerous hydrophobic contacts, seven intermolecular polar contacts and a chloride binding site. Both the alpha- and beta-chain of CA2 contribute to the buried surface interface with the CB subunit.

Gene Ontology: phospholipase A2 activity (GO:0004623); extracellular region (GO:0005576); toxin activity (GO:0090729)

Components:
calcium(2+) (CHEBI:29108), 1 copy
Phospholipase A2 homolog crotoxin acid subunit CA, UniProt P08878-PRO_0000022858, 1 copy
Phospholipase A2 homolog crotoxin acid subunit CA, UniProt P08878-PRO_0000420453, 1 copy
Phospholipase A2 homolog crotoxin acid subunit CA, UniProt P08878-PRO_0000420454, 1 copy
Phospholipase A2 crotoxin basic subunit CBc, UniProt P62022, 1 copy

Evidence: biological system reconstruction evidence based on paralogy evidence used in manual assertion (ECO:0005546)
References: PMID 20109480, PMID 21787789, PMID 8513799